Relations of Homo sapiens ETV5 in Comparative Toxicogenomics Database, through Pathway Commons
This database curates links between chemicals and genes. Its gene-to-gene pairs are inferred by rule, often only because both genes are linked to the same chemical, so the cited papers may not show a direct effect.

ETV5 controls expression of MMP1.
ETV5 has its expression controlled by EGF [PMID 24758408]; INS [PMID 28628672]; NOG [PMID 27188386]; TGFB1 [PMID 30165855].
ETV5 has its state changed by AQP7 [PMID 11972053, 32406909]; AQP9 [PMID 11972053, 19341753, 32406909]; AS3MT [PMID 28537708, 32406909]; CTSL [PMID 23968587, 32406909]; GSTO1 [PMID 16930657, 32406909]; PNP [PMID 12928150, 19248796, 32406909]; SLCO1B1 [PMID 16479312, 32406909].
ETV5 is affected by (-)-epigallocatechin 3-gallate [PMID 22079256]; 1-nitropyrene [PMID 19041380]; 17alpha-ethynylestradiol [PMID 20170705]; 17beta-estradiol [PMID 19619570, 21185374, 24758408, 30165855]; 2,3,7,8-tetrachlorodibenzodioxine [PMID 19619570, 19933214, 21354282, 24058054, 34747641]; 2-methylcholine [PMID 21179406]; 3-isobutyl-1-methyl-7H-xanthine [PMID 28628672]; 4,4'-sulfonyldiphenol [PMID 28628672, 31601247]; 8-Br-cAMP [PMID 22079614]; CGP 52608 [PMID 28238834]; S-(1,2-dichlorovinyl)-L-cysteine [PMID 33725128, 35811015]; aflatoxin B1 [PMID 22100608, 27153756]; all-trans-retinoic acid [PMID 16054129]; arsenite(3-) [PMID 32406909]; belinostat [PMID 27188386]; benzo[a]pyrene [PMID 19770486, 22316170, 27901495, 32234424, 35870112]; benzo[a]pyrene diol epoxide I [PMID 20018196]; beta-naphthoflavone [PMID 32858204]; bisphenol A [PMID 20170705, 25181051, 31601247]; cadmium atom [PMID 24376830, 35301059]; caffeine [PMID 35688186]; carbamazepine [PMID 25979313]; chromium(6+) [PMID 30690063]; cisplatin [PMID 27594783]; cobalt dichloride [PMID 19376846].
ETV5 is affected by copper(II) sulfate [PMID 19549813]; coumarin [PMID 35688186]; cyclosporin A [PMID 19770486, 20106945, 27989131]; dexamethasone [PMID 28628672]; dicrotophos [PMID 28302478]; dioxygen [PMID 26516004]; dorsomorphin [PMID 27188386]; doxorubicin [PMID 25529476, 29803840, 30031762]; formaldehyde [PMID 27664576]; indometacin [PMID 28628672]; iron dichloride [PMID 35984750]; lipopolysaccharide [PMID 35811015]; methyl methanesulfonate [PMID 23649840]; methylmercury chloride [PMID 28001369]; mibolerone [PMID 8798622]; microcystin-LR [PMID 29518473]; mono(2-ethylhexyl) phthalate [PMID 31059758, 36695872]; ozone [PMID 26035830]; paracetamol [PMID 21420995, 33387578]; perfluorooctanoic acid [PMID 36326898]; phenobarbital [PMID 19159669]; potassium chromate [PMID 22079256, 22714537]; progesterone [PMID 20864642]; quercetin [PMID 35688186]; rigosertib [PMID 22351695].
ETV5 is affected by rofecoxib [PMID 17070997]; silicon dioxide [PMID 23623845]; sodium dichromate [PMID 17685462]; sulforaphane [PMID 31838189]; sunitinib [PMID 31533062]; tert-butyl hydroperoxide [PMID 15336504]; thapsigargin [PMID 22378314]; trichostatin A [PMID 24935251, 26272509, 27188386, 28542535]; triclosan [PMID 30510588]; tunicamycin [PMID 22378314, 29453283]; urethane [PMID 28818685]; valproic acid [PMID 21427059, 23179753, 23527032, 24383497, 24935251, 25979313 and 5 more]; vorinostat [PMID 27188386].
ETV5 is in a complex with G3BP1; RORA.